arsenate detoxification I (glutaredoxin) (MetaCyc pathway)

11 reactions in ModelSEED biochemistry, ordered through shared intermediates.

1. Arsenate + Purine-Ribonucleosides <=> H+ + Purine-Bases + ribose-1-arsenate
  RXN-7001.c, rxn24218; EC 2.4.2.1
2. H+ + Dihydrolipoate + ribose-1-arsenate => Arsenite + (R)-Lipoic acid + RIBOSE
  RXN-7002.c, rxn24223
3. H+ + Arsenate + Red-Glutaredoxins <=> H2O + Arsenite + Ox-Glutaredoxins
  glutharedoxin:arsenate oxidoreductase, rxn25858; EC 1.20.4.1
4. Arsenate + Purine-Ribonucleosides <=> Purine-Bases
  unnamed reaction, rxn47387
5. 2 GSH + Methylarsonate <=> Oxidized glutathione + Methylarsonite
  MMA(V) reductase, rxn06962; EC 1.20.4.2; dG'0 -11.2 +/- 1.6 kcal/mol (dGPredictor)
6. S-Adenosyl-L-methionine + Methylarsonite <=> S-Adenosyl-homocysteine + 2 H+ + Cacodylate
  S-adenosyl-L-methionine:methylarsonite As-methyltransferase, rxn06966; EC 2.1.1.137
7. 3 H+ + Cacodylate => H2O + DMAIII
  RXN-6981.c, rxn24216; dG'0 -33.3 +/- 1.5 kcal/mol (dGPredictor)
8. H+ + Dihydrolipoate + ribose-1-arsenate => Arsenite + (R)-Lipoic acid + beta-D-Ribofuranose
  RXN-7002.c.metaexp.CPD0-1108, rxn37275
9. H+ + Dihydrolipoate + ribose-1-arsenate => D-Ribose + Arsenite + (R)-Lipoic acid
  unnamed reaction, rxn43590
10. H+ + Cacodylate + Donor-H2 <=> H2O + Acceptor + DMAIII
  unnamed reaction, rxn46284
11. Methylarsonite => 2 GSH + Methylarsonate
  unnamed reaction, rxn46748; EC 1.20.4.2

Classes: Arsenate Detoxification; Detoxification

Contains: arsenate detoxification II (glutaredoxin)